# MERS-CoV cleaved Spike protein complex
Organism: Betacoronavirus England 1
Complex Portal accession: CPX-5766
Assembly: Heterohexamer

Spike protein complex of the MERS coronavirus that binds to human receptor DPP4 (P27487). Cell entry via binding of Spike to the DPP4 receptor (CPX-5768) relies on two proteolytic cleavage events facilitated by host proteases, such as furin (P09958) and TMPRSS2 (O15393): the first cleavage occurs at the S1/S2 site, the second at the S2' site. Cleavage at the S1/S2 site can occur prior to exit from an infected cell or once bound to DPP4 on the surface of a new host cell. Cleavage at the S2' site occurs only on the surface of the new host cell. While furin is active in the Golgi and on the plasma membrane and can cleave Spike at both cleavage sites, TMPRSS2 only facilitates S2' cleavage on the plasma membrane. While cleaved Spike greatly enhances viral entry into the host cell, it is not strictly required for infection and not all Spike complexes on the viral surface are cleaved. Alternatively, virions can enter the cell via the endosomal pathway and the use of an alternative protease, e.g. cathepsin L (P07711). Some variants of Spike carry mutations in the furin cleavage site that increases the proportion of cleaved Spike complexes which is linked to a higher infectivity of these variants.

Properties: The Spike protein is cleaved by a host protease, e.g. furin (P09958), into S1 and S2 chains at the sequence motif R-X-R/K-R, where X can be any amino acid residue. The cleavage alters the conformation of Spike and, once bound to the host cell via its receptor DPP4 (CPX-5768), an S2' cleavage site is exposed to a second host protease, e.g. TMPRSS2 (O15393), on the cell surface of a new host cell. This second cleavage exposes a run of hydrophobic amino acids that rapidly buries itself in the host cell membrane. Next, the S1 domains appear to spontaneously dissociate from the complex while the S1/S2-S2' fragment remains an integral par of this complex. This allows the tightly packed S2 trimer to stretch out into a long central three-stranded coiled-coil which subsequently folds back onto itself to form a six-helix bundle structure. Acting like a SNARE complex, this forces the viral and cell membranes to fuse.

Gene Ontology: positive regulation of viral entry into host cell (GO:0046598); membrane fusion (GO:0061025); receptor-mediated virion attachment to host cell (GO:0046813); viral envelope (GO:0019031); host cell surface receptor binding (GO:0046789)

Components:
1. S processed chain (Spike glycoprotein, UniProt K9N5Q8-PRO_0000422466), 3 copies
2. S processed chain (Spike glycoprotein, UniProt K9N5Q8-PRO_0000422467), 3 copies

Disease: Coronavirus infectious disease [EFO:0007224]: results in infection in animals and humans, has material basis in coronaviruses, which are transmitted by droplet spread of respiratory secretions or transmitted by ingestion of contaminated food.
PDB structures: 5x5f, 5x59, 7m5e
EMDB maps: EMD-6706, EMD-6707, EMD-6704, EMD-23674
Evidence: physical interaction evidence used in manual assertion (ECO:0000353); wwpdb:5x5c
References: PMID 32203189, PMID 28393837, PMID 32288963, PMID 31792450, PMID 27791014